# Serine hydroxymethyltransferase, cytosolic (gene SHMT1, UniProt P34896, HMDBP00794, locus 17p11.2); also called Glycine hydroxymethyltransferase, SHMT, Serine methylase

Organism: Homo sapiens
Type: enzyme
EC: 2.1.2.1
Location: Cytoplasm
General function: Involved in catalytic activity
Specific function: Interconversion of serine and glycine.
Domains: SHMT (PF00464)

## Reactions
reaction R00945 (experimental data)
reaction R09099 (experimental data)

## Pathways
3-Phosphoglycerate dehydrogenase deficiency (SMP00721); Carnitine Synthesis (SMP00465); Cyanoamino acid metabolism (map00460); Cystathionine Beta-Synthase Deficiency (SMP00177); Dihydropyrimidine Dehydrogenase Deficiency (DHPD) (SMP00179); Dimethylglycine Dehydrogenase Deficiency (SMP00484); Dimethylglycine Dehydrogenase Deficiency (SMP00242); Glycine N-methyltransferase Deficiency (SMP00222); Glycine, serine and threonine metabolism (map00260); Glycine, serine and threonine metabolism (map00260); Glyoxylate and dicarboxylate metabolism (map00630); Homocystinuria-megaloblastic anemia due to defect in cobalamin metabolism, cblG complementation type (SMP00570); Hyperglycinemia, non-ketotic (SMP00485); Hypermethioninemia (SMP00341); Methionine Adenosyltransferase Deficiency (SMP00221); Methionine Metabolism (SMP00033); Methylenetetrahydrofolate Reductase Deficiency (MTHFRD) (SMP00340); Non Ketotic Hyperglycinemia (SMP00223); One carbon pool by folate (map00670); S-Adenosylhomocysteine (SAH) Hydrolase Deficiency (SMP00214); Sarcosine Oncometabolite Pathway (SMP02313); Sarcosinemia (SMP00244); tetrahydrofolate interconversion

## Associated metabolites
Tetrahydrofolic acid; 5,10-Methylene-THF; L-Serine; Glycine (PMID 17142057, 17355947, 17664250, 17150100, 16876889); Pyridoxal 5'-phosphate; Water; Mimosine (PMID 10766749, 11936838, 15531579, 8576220); 5,6,7,8-Tetrahydromethanopterin; 5,10-Methylenetetrahydromethanopterin

## Gene Ontology
Biological process: protein tetramerization; protein homotetramerization; carnitine biosynthetic process; folic acid metabolic process; tetrahydrofolate interconversion; L-serine catabolic process; purine nucleobase biosynthetic process; glycine biosynthetic process from serine
Cellular component: cytosol; mitochondrion; nucleus
Function: catalytic activity; transferase activity, transferring one-carbon groups; methyltransferase activity; pyridoxal phosphate binding; transferase activity; binding; cofactor binding; glycine hydroxymethyltransferase activity
Molecular function: amino acid binding; glycine hydroxymethyltransferase activity; L-allo-threonine aldolase activity; protein homodimerization activity; pyridoxal phosphate binding
Process: l-serine metabolic process; glycine metabolic process; serine family amino acid metabolic process; metabolic process; cellular amino acid metabolic process; cellular amino acid and derivative metabolic process; cellular metabolic process

## References
PMID 15489334, PMID 19608861, PMID 19690332, PMID 8505317, PMID 9056951, PMID 9753690